Regulated entity: EPHA6
Type: protein
Organism: Homo sapiens
Identifier: Q9UF33
Protein name: Ephrin type-A receptor 6

Curated causal relations that act on it:
1. EFNA1 (Ephrin-A1) up-regulates EPHA6 by binding.
  Evidence (PMID 9576626; Homo sapiens): Ephrin-a1 binds and activates the tyrosine kinase activity of eph-a2, and has a dissociation constant of 20_30 nm. ephrin-a1 interacts with all the other epha subclass receptors as well, although with different affinity
2. EFNA2 (Ephrin-A2) up-regulates EPHA6 by binding.
  Evidence (PMID 10072375; Homo sapiens): Ephrin-a ligands (named ephrin-a1_ephrin-a5) are anchored in the plasma membrane through a gpi-linkage, and each can bind any of the epha subclass of receptors (epha1_epha8)